Sulbactam and durlobactam
KEGG drug D12605
Also called: Xacduro (TN)

Properties:
  Component: Sulbactam sodium, Durlobactam sodium

Efficacy:
  Antibacterial

Classification:
  Antimicrobials > Antibacterials > Cell wall biosynthesis inhibitor, beta-lactam > beta-Lactamase inhibitor
  New drug approvals in the USA [br08319.html] > New molecular entities and new therapeutic biological products
  New drug approvals in the USA, Europe and Japan [br08328.html] > Approval dates by FDA, EMA and PMDA

Comment:
  Treatment of hospital-acquired bacterial pneumonia and ventilator-associated bacterial pneumonia, caused by susceptible isolates of Acinetobacter baumannii-calcoaceticus complex
  Product: D12605<US>

Cross-references:
  PubChem: 497621018
  ChEBI: 229547
